toxoflavin biosynthesis (MetaCyc pathway; reactions matched in BKMS-react)

- 5-amino-6-(5-phosphoribosylamino)uracil reductase (EC 1.1.1.193) [Escherichia coli K-12 ribD; Arabidopsis thaliana PYRR; Bacillus subtilis subsp. subtilis str. 168 ribD]: 5-amino-6-(5-phospho-D-ribitylamino)uracil + NADP+ = 5-amino-6-(5-phospho-D-ribosylamino)uracil + NADPH + H+
   note: natural substrates
   ids: KEGG R03458; MetaCyc RIBOFLAVINSYNREDUC-RXN; SABIO-RK 3252; BRENDA BR29246
- 5-amino-6-(5-phospho-D-ribitylamino)uracil phosphatase (EC 3.1.3.104) [Escherichia coli K-12 ybjI, yigB; Arabidopsis thaliana FHY1, GPP1, PYRP2; Bacillus subtilis subsp. subtilis str. 168 ycsE, yitU, ywtE]: 5-amino-6-(5-phospho-D-ribitylamino)uracil + H2O = 5-amino-6-(D-ribitylamino)uracil + phosphate
   note: natural substrates
   ids: KEGG R07280; MetaCyc RIBOPHOSPHAT-RXN; SABIO-RK 8920; BRENDA BR51773
- toxoflavin synthase (EC 2.1.1.349): S-adenosyl-L-methionine + 1,6-didemethyltoxoflavin = S-adenosyl-L-homocysteine + reumycin
   note: natural substrates
   ids: MetaCyc RXN-19530; BRENDA BR52481
- toxoflavin synthase (EC 2.1.1.349): S-adenosyl-L-methionine + reumycin = S-adenosyl-L-homocysteine + toxoflavin
   note: natural substrates
   ids: MetaCyc RXN-19529; BRENDA BR52482
- no enzyme assigned: 5-amino-6-(D-ribitylamino)uracil + glycine = 1,6-didemethyltoxoflavin
   note: natural substrates
   ids: MetaCyc RXN-19531
- GTP cyclohydrolase II (EC 3.5.4.25) [Saccharomyces cerevisiae S288C RIB1; Escherichia coli K-12 ribA; Arabidopsis thaliana RIBA1, RIBA3; Bacillus subtilis subsp. subtilis str. 168 ribBA]: GTP + 4 H2O = formate + 2,5-diamino-6-hydroxy-4-(5-phospho-D-ribosylamino)pyrimidine + 2 phosphate
   note: multi-step reaction; natural substrates, multi-step reaction
   ids: KEGG R00425; MetaCyc GTP-CYCLOHYDRO-II-RXN; BRENDA BR26117
- diaminohydroxyphosphoribosylaminopyrimidine deaminase (EC 3.5.4.26) [Saccharomyces cerevisiae S288C RIB2; Escherichia coli K-12 ribD; Arabidopsis thaliana PYRD; Bacillus subtilis subsp. subtilis str. 168 ribD]: 2,5-diamino-6-hydroxy-4-(5-phospho-D-ribosylamino)pyrimidine + H2O = 5-amino-6-(5-phospho-D-ribosylamino)uracil + NH3
   note: natural substrates
   ids: KEGG R03459; MetaCyc RIBOFLAVINSYNDEAM-RXN; SABIO-RK 3253; BRENDA BR26118
Gene names in square brackets are Swiss-Prot proteins with that EC number.